# Dihydroabietic acid
KEGG compound C17920

Properties
* Formula: C20H32O2
* Exact mass: 304.2402
* Mol weight: 304.47

Classification
* Lipids > PR  Prenol lipids > PR01 Isoprenoids > PR0104 C20 isoprenoids (diterpenes) > PR010405 Abietane diterpenoids

Cross-references
* CAS: 19407-37-5
* PubChem: 96024143
* ChEBI: 81383
* NIKKAJI: J652.791D
